Pdk3: innate immunity interactions
Curated in InnateDB. Organism: Mus musculus.

- Complex of 20 interactors (physical association). pull down, B cell, B-lymphoma cell line, PMID 21186367